MNXR200420: reaction in the MetaNetX namespace

Reaction: an L-norvalyl-[tRNALeu] + H2O = L-2-aminopentanoate + a tRNALeu
Not balanced or not checked.
Compounds:
- an L-norvalyl-[tRNALeu] (MNXM1563026; metacycM:Norvalyl-tRNALeu), C33H44N12O22P3*, charge -2, SMILES [*]OP(=O)([O-])OC[C@H]1O[C@@H](N2C=CC(N)=NC2=O)[C@H](O)[C@@H]1OP(=O)([O-])OC[C@H]1O[C@@H](N2C=CC(N)=NC2=O)[C@H](O)[C@@H]1OP(=O)([O-])OC[C@H]1O[C@@H](N2C=NC3=C(N)N=CN=C32)[C@H](OC(=O)[C@@H]([NH3+])CCC)[C@@H]1O
- H2O (WATER; mnx:WATER), H2O, charge 0, SMILES [H]O[H]
- L-2-aminopentanoate (MNXM4024; chebi:58441), C5H11NO2, charge 0, SMILES CCC[C@H]([NH3+])C(=O)[O-]
- a tRNALeu (MNXM90880; metacycM:LEU-tRNAs), C28H34N11O21P3*, charge -3, SMILES [*]OP(=O)([O-])OC[C@H]1O[C@@H](N2C=CC(N)=NC2=O)[C@H](O)[C@@H]1OP(=O)([O-])OC[C@H]1O[C@@H](N2C=CC(N)=NC2=O)[C@H](O)[C@@H]1OP(=O)([O-])OC[C@H]1O[C@@H](N2C=NC3=C(N)N=CN=C32)[C@H](O)[C@@H]1O
EC numbers: 3.1.1

The same reaction in each source database:
- MetaCyc RXN-23952: an L-norvalyl-[tRNALeu] + H2O => a tRNALeu + L-norvaline + H+
